# p21-activated kinase
KEGG ortholog K13976
Symbol: EHPAK

Pathways:
* Amoebiasis (map05146)

References:
* Labruyere E et al. EhPAK, a member of the p21-activated kinase family, is involved in the control of Entamoeba histolytica migration and phagocytosis. J Cell Sci 116:61-71 (2003) doi:10.1242/jcs.00190
